Atf6b: innate immunity interactions
Curated in InnateDB. Organism: Mus musculus.

- Atf6b interacts with Irf8 (physical association; Atf6b dna). chromatin immunoprecipitation array, macrophage, ascites, PMID 21731497